MNXR201943: reaction in the MetaNetX namespace

Reaction: CTP [side 1] + dCTP [side 2] = CTP [side 2] + dCTP [side 1]
Mass and charge balanced. Transport between compartments.
Compounds:
- CTP (MNXM1103718; chebi:37563), C9H12N3O14P3, charge -4, SMILES NC1=NC(=O)N([C@@H]2O[C@H](COP(=O)([O-])OP(=O)([O-])OP(=O)([O-])[O-])[C@@H](O)[C@H]2O)C=C1
- dCTP (MNXM360; chebi:61481), C9H12N3O13P3, charge -4, SMILES NC1=NC(=O)N([C@H]2C[C@H](O)[C@@H](COP(=O)([O-])OP(=O)([O-])OP(=O)([O-])[O-])O2)C=C1

The same reaction in each source database:
- Rhea 73607: dCTP(in) + CTP(out) = dCTP(out) + CTP(in)
